Candidate Homo sapiens genes, from OCR of the figure and alias matching: CXCL3, CXCL2, GPR161, CXCL8, CXCL1, PF4, PPBP, CXCL6, CXCL10, CXCL5, CXCL12, CXCL13, CXCL9, CXCL11, CXCL14

Caption: (A) When a chemokine (blue, green or brown line) binds to a chemokine receptor (black lines) embedded in the plasma membrane (PM; grey) of a cell, a G protein formed of three subunits (α, ß, γ), one of which (α) is attached to a molecule called GDP, is recruited. The GDP is then replaced with a molecule known as GTP, the G protein dissociates, and the different subunits go on to activate a range of different cellular pathways. (B) Different models can explain how chemokines signal within a cell. In the first model (left), different chemokines (L1, L2, L3) bind to their corresponding receptors (R1, R2, R3) and activate a generic G protein mediated pathway (G) in two types of cells (in yellow and green). The final response (RE1, RE2) triggered by a chemokine is ultimately dependent on interpretation modules (depicted as cellular brains) that are specific to the cell type, rather than on the identity of the signaling chemokine-receptor complex. The second model (right) proposes that each chemokine-receptor pairs activates a specific cellular pathway that determines a particular cellular response. The work by Malhotra et al. supports the first model ().
Paper: The cell sets the tone. Jonna Alanko, et al. eLife. 2018;7:e37888. PMC5990356, F1
Pathway figure: Chemokines and G protein mediated pathway
